# NALCN channel auxiliary factor
KEGG ortholog K28469
Symbol: NALF, FAM155

[Genes in model organisms]
* Homo sapiens (human): NALF2, NALF1
